ABLIM2 (Homo sapiens): relations recorded in Comparative Toxicogenomics Database
Gene-to-gene relations here were derived automatically, often by joining two papers through a shared chemical. They need not mean that one gene acts on the other.

ABLIM2 has its expression controlled by INS [PMID 28628672]; TGFB1 [PMID 30165855].
ABLIM2 is affected by 17beta-estradiol [PMID 20660070, 30165855]; 3-isobutyl-1-methyl-7H-xanthine [PMID 28628672]; 8-Br-cAMP [PMID 22079614]; Aflatoxin B2 alpha [PMID 30157460]; Arsenic [PMID 25304211, 32525701]; N(alpha)-methyl-L-tryptophan [PMID 31054353]; S-(1,2-dichlorovinyl)-L-cysteine [PMID 35811015]; aflatoxin B1 [PMID 22100608, 30157460]; benzo[a]pyrene [PMID 27901495, 30157460]; benzo[e]pyrene [PMID 30157460]; birabresib [PMID 35486664]; bisphenol A [PMID 28628672, 31601247]; clozapine [PMID 17346280]; dexamethasone [PMID 28628672]; indometacin [PMID 28628672]; iron dichloride [PMID 35984750]; lead(0) [PMID 28903495]; lipopolysaccharide [PMID 35811015]; methapyrilene [PMID 30157460]; paracetamol [PMID 22230336]; phenobarbital [PMID 19159669]; progesterone [PMID 20660070]; silicon dioxide [PMID 25895662]; sodium arsenite [PMID 28589171, 29301061]; sulforaphane [PMID 31838189].
ABLIM2 is affected by sunitinib [PMID 31533062]; toluene [PMID 26717081]; valproic acid [PMID 29154799].